MNXR199185: N-(sulfonatooxy)alkenimidothioic acid sulfate-lyase (epithionitrile-forming)

Reaction: Epithionitrile + 2 H(+) + sulfate = N-(Sulfonatooxy)alkenimidothioic acid
Mass and charge balanced.
EC numbers: 4.8.1.6 (N-(sulfonatooxy)alkenimidothioic acid sulfate-lyase (epithionitrile-forming))

The same reaction in each source database:
- KEGG R13129 (N-(sulfonatooxy)alkenimidothioic acid sulfate-lyase (epithionitrile-forming)): N-(Sulfonatooxy)alkenimidothioic acid <=> Epithionitrile + Sulfate
